ModelSEED biochemistry: compounds

beta-D-Gal-(1->3)-alpha-D-GlcNAc-(1->4)-alpha-L-Rha-(1->3)-alpha-D-GlcNAc-PP-undecaprenol (cpd47269): formula C83H136N2O26P2, charge -2, mass 1639.932; SMILES CC(=O)N[C@H]1[C@@H](O[C@@H]2[C@@H](O)[C@@H](O)[C@H](O[C@H]3[C@H](O)[C@@H](CO)O[C@H](OP(=O)([O-])OP(=O)([O-])OC/C=C(/C)CC/C=C(/C)CC/C=C(/C)CC/C=C(/C)CC/C=C(/C)CC/C=C(/C)CC/C=C(/C)CC/C=C(/C)CC/C=C(\C)CC/C=C(\C)CCC=C(C)C)[C@@H]3NC(C)=O)O[C@H]2C)O[C@H](CO)[C@@H](O)[C@@H]1O[C@@H]1O[C@H](CO)[C@H](O)[C@H](O)[C@H]1O; InChIKey LXSDYYPVXNJYMX-BRSGNTLNSA-L; synonyms beta-D-galactopyranosyl-(1->3)-alpha-L-rhamnopyranosyl-(1->3)-N-acetyl-alpha-D-glucosaminyl-diphospho-ditrans,octacis-undecaprenol; MetaCyc CPD-23855; reaction: UDP-D-galactopyranose + alpha-D-GlcNAc-(1->4)-alpha-L-Rha-(1->3)-alpha-D-GlcNAc-PP-undecaprenol <=> UDP + H+ + beta-D-Gal-(1->3)-alpha-D-GlcNAc-(1->4)-alpha-L-Rha-(1->3)-alpha-D-GlcNAc-PP-undecaprenol (rxn59934)
alpha-D-Glc-(1->6)-alpha-D-Glc-(1->4)-[beta-D-GlcNAc-(1->3)]-alpha-D-GalNAc-(1->3)-alpha-D-GlcNAc-PP-undecaprenol (cpd47271): formula C89H146N2O32P2, charge -2, mass 1818.074; SMILES CC(=O)N[C@H]1[C@H](O[C@@H]2[C@@H](O)[C@@H](O[C@H]3[C@H](O)[C@@H](CO)O[C@H](OP(=O)([O-])OP(=O)([O-])OC/C=C(/C)CC/C=C(/C)CC/C=C(/C)CC/C=C(/C)CC/C=C(/C)CC/C=C(/C)CC/C=C(/C)CC/C=C(/C)CC/C=C(/C)CC/C=C(/C)CCC=C(C)C)[C@@H]3NC(C)=O)O[C@H](CO)[C@@H]2O[C@H]2O[C@H](CO[C@H]3O[C@H](CO)[C@@H](O)[C@H](O)[C@H]3O)[C@@H](O)[C@H](O)[C@H]2O)O[C@H](CO)[C@@H](O)[C@@H]1O; InChIKey MZOVCYOROORXLZ-ROHRVBCZSA-L; synonyms alpha-D-glucopyranosyl-(1->6)-alpha-D-glucopyranosyl-(1->4)-[N-acetyl-beta-D-glucosaminyl-(1->3)]-alpha-D-galactopyranosyl-(1->3)-N-acetyl-alpha-D-glucosaminyl-diphospho-ditrans,octacis-undecaprenol; MetaCyc CPD-23800; reaction: UDP-N-acetylglucosamine + alpha-D-Glc-(1->6)-alpha-D-Glc-(1->4)-alpha-D-Gal-(1->3)-alpha-D-GlcNAc-PP-undecaprenol <=> UDP + H+ + alpha-D-Glc-(1->6)-alpha-D-Glc-(1->4)-[beta-D-GlcNAc-(1->3)]-alpha-D-GalNAc-(1->3)-alpha-D-GlcNAc-PP-undecaprenol (rxn60564)
alpha-D-Galf-(1->4)-alpha-D-Gal-(1->3)-beta-D-ManNAc-(1->6)-2-O-acetyl-beta-D-Galf-(1->3)-alpha-D-GlcNAc-PP-Und (cpd47272): formula C91H148N2O33P2, charge -2, mass 1860.111; SMILES CC(=O)N[C@@H]1[C@H](OC[C@@H](O)[C@@H]2O[C@@H](O[C@H]3[C@H](O)[C@@H](CO)O[C@H](OP(=O)([O-])OP(=O)([O-])OC/C=C(/C)CC/C=C(/C)CC/C=C(/C)CC/C=C(/C)CC/C=C(/C)CC/C=C(/C)CC/C=C(/C)CC/C=C(/C)CC/C=C(\C)CC/C=C(\C)CCC=C(C)C)[C@@H]3NC(C)=O)[C@H](OC(C)=O)[C@H]2O)O[C@H](CO)[C@@H](O)[C@@H]1O[C@H]1O[C@H](CO)[C@H](O[C@H]2O[C@@H]([C@H](O)CO)[C@H](O)[C@H]2O)[C@H](O)[C@H]1O; InChIKey JNKJEXIMMGGIAY-NXHHOXTNSA-L; synonyms alpha-D-galactofuranosylf-(1->4)-alpha-D-galactopyranosyl-(1->3)-N-acetyl-beta-D-mannosaminyl-(1->6)-2-O-acetyl-beta-D-galactofuranosyl-(1->3)-N-acetyl-alpha-D-glucosaminyl-diphospho-ditrans,octacis-undecaprenol; MetaCyc CPD-23777; reaction: Acetyl-CoA + alpha-D-Galf-(1->4)-alpha-D-Gal-(1->3)-beta-D-ManNAc-(1->6)-beta-D-Galf-(1->3)-alpha-D-GlcNAc-PP-Und <=> CoA + alpha-D-Galf-(1->4)-alpha-D-Gal-(1->3)-beta-D-ManNAc-(1->6)-2-O-acetyl-beta-D-Galf-(1->3)-alpha-D-GlcNAc-PP-Und (rxn60185)
oxo-pyrido[3,2-alpha]phenoxazinone (cpd47273): formula C15H7N2O3, charge -1, mass 264.24; SMILES O=c1cc2oc3ccccc3nc-2c2c(=O)cc[n-]c12; InChIKey LQEKTVUGTSNIND-UHFFFAOYSA-M; synonyms 1H-10-oxa-1,5-diazatetraphene-4,12-dione; MetaCyc CPD-24277
alpha-D-GlcNAc-(1->3)-alpha-L-QuiNAc-(1->3)-alpha-D-GlcNAc-PP-undecaprenol (cpd47282): formula C79H129N3O21P2, charge -2, mass 1518.843; SMILES CC(=O)N[C@@H]1[C@@H](O[C@H]2[C@H](O)[C@@H](CO)O[C@H](OP(=O)([O-])OP(=O)([O-])OC/C=C(/C)CC/C=C(/C)CC/C=C(/C)CC/C=C(/C)CC/C=C(/C)CC/C=C(/C)CC/C=C(/C)CC/C=C(/C)CC/C=C(\C)CC/C=C(\C)CCC=C(C)C)[C@@H]2NC(C)=O)O[C@@H](C)[C@H](O)[C@H]1O[C@H]1O[C@H](CO)[C@@H](O)[C@H](O)[C@H]1NC(C)=O; InChIKey VFJFYADHUCSEHZ-OMDMYKCZSA-L; synonyms N-acetyl-alpha-D-glucosaminyl-(1->3)-N-acetyl-alpha-L-quinovosamiyl-(1->3)-N-acetyl-alpha-D-glucosaminyl-diphospho-ditrans,octacis-undecaprenol; MetaCyc CPD-23848; reaction: dTDP-4-deoxy-4-{[(S-3-hydroxybutanoyl-D-alanyl]amino}-alpha-D-quinovose + alpha-D-GlcNAc-(1->3)-alpha-L-QuiNAc-(1->3)-alpha-D-GlcNAc-PP-undecaprenol <=> H+ + dTDP + beta-D-Qui4N(D-Ala-SHb)-(1->6)-alpha-D-GlcNAc-(1->3)-alpha-L-QuiNAc-(1->3)-alpha-D-GlcNAc-PP-Und (rxn57137)
alpha-L-Fuc-(1->2)-[alpha-D-Gal-(1->3)]-beta-D-Gal-(1->3)-alpha-D-GalNAc-(1->3)-alpha-D-GlcNAc-PP-Und (cpd47284): formula C89H146N2O31P2, charge -2, mass 1802.075; SMILES CC(=O)N[C@H]1[C@@H](O[C@H]2[C@H](O)[C@@H](CO)O[C@H](OP(=O)([O-])OP(=O)([O-])OC/C=C(/C)CC/C=C(/C)CC/C=C(/C)CC/C=C(/C)CC/C=C(/C)CC/C=C(/C)CC/C=C(/C)CC/C=C(/C)CC/C=C(/C)CC/C=C(/C)CCC=C(C)C)[C@@H]2NC(C)=O)O[C@H](CO)[C@H](O)[C@@H]1O[C@@H]1O[C@H](CO)[C@H](O)[C@H](O[C@H]2O[C@H](CO)[C@H](O)[C@H](O)[C@H]2O)[C@H]1O[C@@H]1O[C@@H](C)[C@@H](O)[C@@H](O)[C@@H]1O; InChIKey UQYSJTDLRLYPNU-FPNJSEDBSA-L; synonyms alpha-L-fucopyranosyl-(1->2)-[alpha-D-galactopyranosyl-(1->3)]-beta-D-galactopyranosyl-(1->3)-N-acetyl-alpha-D-galactosaminyl-(1->3)-N-acetyl-alpha-D-glucosaminyl-diphospho-ditrans,octacis-undecaprenol; MetaCyc CPD-23795; reaction: GDP-beta-L-fucose + alpha-D-Gal-(1->3)-beta-D-Gal-(1->3)-alpha-D-GalNAc-(1->3)-alpha-D-GlcNAc-PP-undecaprenol <=> GDP + H+ + alpha-L-Fuc-(1->2)-[alpha-D-Gal-(1->3)]-beta-D-Gal-(1->3)-alpha-D-GalNAc-(1->3)-alpha-D-GlcNAc-PP-Und (rxn59945)
4-methylene-2-octyl-5-oxotetrahydrofuran-3-carboxyllate (cpd47285): formula C14H21O4, charge -1, mass 253.317; SMILES C=C1C(=O)OC(CCCCCCCC)C1C(=O)[O-]; InChIKey VCWLZDVWHQVAJU-UHFFFAOYSA-M; synonyms 4-methylene-2-octyl-5-oxotetrahydrofuran-3-carboxylic acid; C75; MetaCyc CPD-23599
ethyl 4-chloroacetoacetate (cpd47288): formula C6H9ClO3, charge 0, mass 164.588; SMILES CCOC(=O)CC(=O)CCl; InChIKey OHLRLMWUFVDREV-UHFFFAOYSA-N; MetaCyc CPD-23514
beta-D-Ribf-(1->4)-alpha-D-Gal-(1->3)-beta-D-Gal-(1->3)-alpha-D-GalNAc-PP-Und (cpd47294): formula C80H131NO26P2, charge -2, mass 1584.854; SMILES CC(=O)N[C@H]1[C@@H](OP(=O)([O-])OP(=O)([O-])OC/C=C(/C)CC/C=C(/C)CC/C=C(/C)CC/C=C(/C)CC/C=C(/C)CC/C=C(/C)CC/C=C(/C)CC/C=C(/C)CC/C=C(\C)CC/C=C(\C)CCC=C(C)C)O[C@H](CO)[C@H](O)[C@@H]1O[C@@H]1O[C@H](CO)[C@H](O[C@@H]2O[C@H](CO)[C@@H](O)[C@H]2O)[C@H](O[C@H]2O[C@H](CO)[C@H](O)[C@H](O)[C@H]2O)[C@H]1O; InChIKey USXCVJAPSWVBGT-VOQVNRLMSA-L; synonyms beta-D-ribofuranosyl-(1->4)-alpha-D-galactopyranosyl-(1->3)-beta-D-galactosyl-(1->3)-N-acetyl-alpha-D-galactosaminyl-diphospho-ditrans,octacis-undecaprenol; MetaCyc CPD-23898
beta-D-Glc-(1->2)-beta-D-Fuc3NAc-(1->6)-alpha-D-Glc-(1->4)-alpha-D-GalNAc-(1->3)-alpha-D-GlcNAc-PP-undecaprenol (cpd47296): formula C91H149N3O31P2, charge -2, mass 1843.127; SMILES CC(=O)N[C@H]1[C@@H](O[C@H]2[C@H](O)[C@@H](CO)O[C@H](OP(=O)([O-])OP(=O)([O-])OC/C=C(/C)CC/C=C(/C)CC/C=C(/C)CC/C=C(/C)CC/C=C(/C)CC/C=C(/C)CC/C=C(/C)CC/C=C(/C)CC/C=C(/C)CC/C=C(/C)CCC=C(C)C)[C@@H]2NC(C)=O)O[C@H](CO)[C@H](O[C@H]2O[C@H](CO[C@@H]3O[C@H](C)[C@H](O)[C@H](NC(C)=O)[C@H]3O[C@@H]3O[C@H](CO)[C@@H](O)[C@H](O)[C@H]3O)[C@@H](O)[C@H](O)[C@H]2O)[C@@H]1O; InChIKey OZVNZTWYDCFDHL-AKNQNMAJSA-L; synonyms beta-D-glucopyranosyl-(1->2)-3-acetamido-3-deoxy-beta-D-fucopyranosyl-(1->6)-alpha-D-glucopyranosyl-(1->4)-N-acetyl-alpha-D-galactosaminyl-(1->3)-N-acetyl-alpha-D-glucosaminyl-diphospho-ditrans,octacis-undecaprenol; MetaCyc CPD-23842; reaction: UDP-glucose + beta-D-FucNAc-(1->6)-alpha-D-Glc-(1->4)-alpha-D-GalNAc-(1->3)-alpha-D-GlcNAc-PP-undecaprenol <=> UDP + H+ + beta-D-Glc-(1->2)-beta-D-Fuc3NAc-(1->6)-alpha-D-Glc-(1->4)-alpha-D-GalNAc-(1->3)-alpha-D-GlcNAc-PP-undecaprenol (rxn57295)
beta-D-Man-(1->4)-alpha-D-Gal-(1->4)-alpha-L-rha-(1->3)-GlcNAc-PP-Und (cpd47300): formula C81H133NO26P2, charge -2, mass 1598.88; SMILES CC(=O)N[C@H]1[C@@H](OP(=O)([O-])OP(=O)([O-])OC/C=C(/C)CC/C=C(/C)CC/C=C(/C)CC/C=C(/C)CC/C=C(/C)CC/C=C(/C)CC/C=C(/C)CC/C=C(/C)CC/C=C(\C)CC/C=C(\C)CCC=C(C)C)O[C@H](CO)[C@@H](O)[C@@H]1O[C@@H]1O[C@@H](C)[C@H](O[C@H]2O[C@H](CO)[C@H](O[C@@H]3O[C@H](CO)[C@@H](O)[C@H](O)[C@@H]3O)[C@H](O)[C@H]2O)[C@@H](O)[C@H]1O; InChIKey JNXNVUSKHNGLJU-GBLQJUIJSA-L; synonyms beta-D-mannopyranosyl-(1->4)-N-acetyl-alpha-D-glucosaminyl-diphospho-ditrans,octacis-undecaprenol; MetaCyc CPD-23766; reaction: GDP-mannose + alpha-D-Gal-(1->4)-alpha-L-rha-(1->3)-GlcNAc-PP-undecaprenol <=> GDP + H+ + beta-D-Man-(1->4)-alpha-D-Gal-(1->4)-alpha-L-rha-(1->3)-GlcNAc-PP-Und (rxn59024)
3-(methylamino)-2-oxopropanoate (cpd47303): formula C4H7NO3, charge 0, mass 116.096; SMILES C[NH2+]CC(=O)C(=O)[O-]; InChIKey GDCYFLKZEZYNKU-UHFFFAOYSA-N; synonyms 3-(methylamino)pyruvate; MetaCyc CPD-23032; reaction: Aminated-Amine-Donors + 3-(methylamino)-2-oxopropanoate <=> 3-Methylamino-L-alanine + Deaminated-Amine-Donors (rxn59939)
1,4,5,6-tetrahydropyridine-2-carboxylate (cpd47315): formula C6H9NO2, charge 0, mass 127.143; SMILES O=C([O-])C1=CCCC[NH2+]1; InChIKey SYHALQNMKJVYAZ-UHFFFAOYSA-N; synonyms 2,3-didehydropiperidine-2-carboxylate; delta2-piperideine-2-carboxylate; MetaCyc CPD-22667; reaction: H+ + delta1-Piperideine-2-carboxylate => 1,4,5,6-tetrahydropyridine-2-carboxylate (rxn57986)
alpha-D-Man-(1->2)-alpha-D-Man-(1->2)-beta-D-Man-(1->3)-[alpha-D-Glc-(1->6)-]-alpha-D-GlcNAc-PP-undecaprenol (cpd47324): formula C87H143NO32P2, charge -2, mass 1777.022; SMILES CC(=O)N[C@H]1[C@@H](OP(=O)([O-])OP(=O)([O-])OC/C=C(/C)CC/C=C(/C)CC/C=C(/C)CC/C=C(/C)CC/C=C(/C)CC/C=C(/C)CC/C=C(/C)CC/C=C(/C)CC/C=C(\C)CC/C=C(\C)CCC=C(C)C)O[C@H](CO[C@H]2O[C@H](CO)[C@@H](O)[C@H](O)[C@H]2O)[C@@H](O)[C@@H]1O[C@@H]1O[C@H](CO)[C@@H](O)[C@H](O)[C@@H]1O[C@H]1O[C@H](CO)[C@@H](O)[C@H](O)[C@@H]1O[C@H]1O[C@H](CO)[C@@H](O)[C@H](O)[C@@H]1O; InChIKey GQDBESWTTLXSQX-KHDFYYRJSA-L; synonyms alpha-D-mannosyl-(1->2)-alpha-D-mannosyl-(1->2)-beta-D-mannosyl-(1->3)-[alpha-D-glucopyranosyl-(1->6)-]N-acetyl-alpha-D-glucosaminyl-diphospho-ditrans,octacis-undecaprenol; MetaCyc CPD-24030; reaction: beta-D-glucosyl ditrans,octacis-undecaprenyl phosphate + alpha-D-Man-(1->2)-alpha-D-Man-(1->2)-beta-D-Man-(1->3)-GlcNAc-PP-undecaprenol <=> H+ + di-trans,poly-cis-Undecaprenyl phosphate + alpha-D-Man-(1->2)-alpha-D-Man-(1->2)-beta-D-Man-(1->3)-[alpha-D-Glc-(1->6)-]-alpha-D-GlcNAc-PP-undecaprenol (rxn58924)
N-hydroxysuccinimide (cpd47325): formula C4H5NO3, charge 0, mass 115.088; SMILES Oc1ccc(O)n1O; InChIKey HOLDJZBOPVYISO-UHFFFAOYSA-N; MetaCyc CPD-22306; reaction: Ampicillin + iodinated Bolton-Hunter reagent <=> H+ + bolton and Hunter derivative of ampicillin + N-hydroxysuccinimide (rxn59956)
alpha-Neu5Ac-(2->3)-[alpha-D-Glc-(1->2)]-beta-D-Glc-(1->3)-alpha-D-GalNAc-PP-Und (cpd47341): formula C86H139N2O30P2, charge -3, mass 1742.987; SMILES CC(=O)N[C@H]1[C@@H](OP(=O)([O-])OP(=O)([O-])OC/C=C(/C)CC/C=C(/C)CC/C=C(/C)CC/C=C(/C)CC/C=C(/C)CC/C=C(/C)CC/C=C(/C)CC/C=C(/C)CC/C=C(\C)CC/C=C(\C)CCC=C(C)C)O[C@H](CO)[C@H](O)[C@@H]1O[C@@H]1O[C@H](CO)[C@@H](O)[C@H](O[C@]2(C(=O)[O-])C[C@H](O)[C@@H](NC(C)=O)[C@H]([C@H](O)[C@H](O)CO)O2)[C@H]1O[C@H]1O[C@H](CO)[C@@H](O)[C@H](O)[C@H]1O; InChIKey JLGWYECIFZCYQR-YIWXFFRISA-K; synonyms alpha-Neu5Ac-[alpha-D-glucosyl-(1->2)]-(2->3)-beta-D-glucosyl-(1->3)-N-acetyl-alpha-D-galactosaminyl-diphospho-ditrans,octacis-undecaprenol; MetaCyc CPD-24055; reaction: UDP-glucose + alpha-Neu5Ac-(2->3)-beta-D-Glc-(1->3)-alpha-D-GalNAc-PP-Und <=> UDP + H+ + alpha-Neu5Ac-(2->3)-[alpha-D-Glc-(1->2)]-beta-D-Glc-(1->3)-alpha-D-GalNAc-PP-Und (rxn59568)